Text mining of the figure suggests these Homo sapiens genes: PDGFRB, IL1R1, MTOR, SRF, CAPG

Caption: Schematic representation of the signaling pathway regulating the expressions of SMα-actin, SM-MHC, and calponin in SMCs on polymerized collagen in response to PDGF-BB/IL-1β costimulation.
Paper: Synergistic roles of platelet-derived growth factor-BB and interleukin-1β in phenotypic modulation of human aortic smooth muscle cells. Cheng-Nan Chen, et al. Proc Natl Acad Sci U S A. 2006 Feb 21;103(8):2665-2670. PMC1413813, F8
Pathway figure: The signaling pathway regulating the expressions of SMAlpha-actin, SM-MHC, and calponin in SMCs on polymerized collagen in response to PDGF-BB/IL-1B costimulation
